(R)-pantothenate biosynthesis in Yersinia pestis bv. Antiqua (strain Nepal516)

Class: Cofactor biosynthesis

Sub-pathway: (R)-pantoate from 3-methyl-2-oxobutanoate
Step 1 of 2: 3-methyl-2-oxobutanoate hydroxymethyltransferase, gene panB (YPN_0688), UniProt Q1CLW0, EC 2.1.2.11
  (6R)-5,10-methylene-5,6,7,8-tetrahydrofolate + 3-methyl-2-oxobutanoate + H2O = 2-dehydropantoate + (6S)-5,6,7,8-tetrahydrofolate [RHEA:11824]
  Cofactors: Mg(2+)
  Location: Cytoplasm
  Function: Catalyzes the reversible reaction in which hydroxymethyl group from 5,10-methylenetetrahydrofolate is transferred onto alpha-ketoisovalerate to form ketopantoate.
  Evidence for the pathway: by sequence model

Sub-pathway: beta-alanine from L-aspartate
Step 1 of 1: Aspartate 1-decarboxylase, gene panD (YPN_0686), UniProt Q1CLW2, EC 4.1.1.11
  L-aspartate + H(+) = beta-alanine + CO2 [RHEA:19497]
  Cofactors: pyruvate
  Location: Cytoplasm
  Evidence for the pathway: by sequence model

Sub-pathway: (R)-pantothenate from (R)-pantoate and beta-alanine
Step 1 of 1: Pantothenate synthetase, gene panC (YPN_0687), UniProt Q1CLW1, EC 6.3.2.1
  (R)-pantoate + beta-alanine + ATP = (R)-pantothenate + AMP + diphosphate + H(+) [RHEA:10912]
  Location: Cytoplasm
  Evidence for the pathway: by sequence model
